MNXR168749: reaction in the MetaNetX namespace

Reaction: 3-oxooctanoyl-CoA (MNXM1093448) + H(+) (MNXM1) + NADPH (MNXM738702) = (3R)-hydroxyoctanoyl-CoA (MNXM31570) + NADP(+) (MNXM5)
Mass and charge balanced.
Compounds:
- 3-oxooctanoyl-CoA (MNXM1093448; chebi:62619), C29H44N7O18P3S, charge -4, SMILES CCCCCC(=O)CC(=O)SCCNC(=O)CCNC(=O)[C@H](O)C(C)(C)COP(=O)([O-])OP(=O)([O-])OC[C@H]1O[C@@H](N2C=NC3=C2N=CN=C3N)[C@H](O)[C@@H]1OP(=O)([O-])[O-]
- H(+) (MNXM1; mnx:PROTON), H, charge 1, SMILES [H+]
- NADPH (MNXM738702; chebi:57783), C21H26N7O17P3, charge -4, SMILES NC(=O)C1=CN([C@@H]2O[C@H](COP(=O)([O-])OP(=O)([O-])OC[C@H]3O[C@@H](N4C=NC5=C4N=CN=C5N)[C@H](OP(=O)([O-])[O-])[C@@H]3O)[C@@H](O)[C@H]2O)C=CC1
- (3R)-hydroxyoctanoyl-CoA (MNXM31570; chebi:74279), C29H46N7O18P3S, charge -4, SMILES CCCCC[C@@H](O)CC(=O)SCCNC(=O)CCNC(=O)[C@H](O)C(C)(C)COP(=O)([O-])OP(=O)([O-])OC[C@H]1O[C@@H](N2C=NC3=C2N=CN=C3N)[C@H](O)[C@@H]1OP(=O)([O-])[O-]
- NADP(+) (MNXM5; chebi:58349), C21H25N7O17P3, charge -3, SMILES NC(=O)C1=CC=C[N+]([C@@H]2O[C@H](COP(=O)([O-])OP(=O)([O-])OC[C@H]3O[C@@H](N4C=NC5=C4N=CN=C5N)[C@H](OP(=O)([O-])[O-])[C@@H]3O)[C@@H](O)[C@H]2O)=C1

The same reaction in each source database:
- Rhea 45844: (3R)-hydroxyoctanoyl-CoA + NADP(+) = 3-oxooctanoyl-CoA + NADPH + H(+)
